RHEA:86703: L-leucine(out) + L-glutamine(in) = L-leucine(in) + L-glutamine(out)

Left side:
- L-leucine [L-leucine zwitterion] (outside): CHEBI:57427; formula C6H13NO2, charge 0; SMILES CC(C)C[C@H]([NH3+])C(=O)[O-]
- L-glutamine [L-glutamine zwitterion] (inside): CHEBI:58359; formula C5H10N2O3, charge 0; SMILES NC(=O)CC[C@H]([NH3+])C(=O)[O-]
Right side:
- L-leucine [L-leucine zwitterion] (inside): CHEBI:57427; formula C6H13NO2, charge 0; SMILES CC(C)C[C@H]([NH3+])C(=O)[O-]
- L-glutamine [L-glutamine zwitterion] (outside): CHEBI:58359; formula C5H10N2O3, charge 0; SMILES NC(=O)CC[C@H]([NH3+])C(=O)[O-]
Reaction SMILES (left to right): CC(C)C[C@H]([NH3+])C(=O)[O-].NC(=O)CC[C@H]([NH3+])C(=O)[O-]>>CC(C)C[C@H]([NH3+])C(=O)[O-].NC(=O)CC[C@H]([NH3+])C(=O)[O-]
Status: approved, transport across a membrane, chemically balanced.

Enzymes curated in Swiss-Prot (4 proteins, 4 organisms):
- Homo sapiens (Human): SLC7A5, Large neutral amino acids transporter small subunit 1 (Q01650; experimental; PMID:11557028)
- Mus musculus (Mouse): Slc7a5, Large neutral amino acids transporter small subunit 1 (Q9Z127; by similarity)
- Oryctolagus cuniculus (Rabbit): SLC7A5, Large neutral amino acids transporter small subunit 1 (Q7YQK4; by similarity)
- Rattus norvegicus (Rat): Slc7a5, Large neutral amino acids transporter small subunit 1 (Q63016; by similarity)

Literature: PMID:19203585, PMID:11557028
